Possible Homo sapiens genes, matched automatically to the figure's text: GPT2, G6PD, FAS, ATR

Caption: Membrane-bound OPPP metabolons facilitate NADPH provision at the cytosolic face of the ER. Cooperation of the OPPP metabolon at the ER (with the complete OPPP cycle in plastids) to support membrane-bound pathways that consume NADPH in plant cells. (A) KCR1 (and ECR) are NADPH-dependent members (white) of the long-chain acyl-CoA synthase complex at the ER (LACS1,2,4,8). Chain elongation leads to very long-chain fatty acids (VLCFAs) as precursors of sphingolipids, triacylglycerols (TAG), cutins, and waxes. (B) In the phenylpropanoid pathway (starting from plastid-exported phenylalanine, Phe), CAD5 is directly NADPH-dependent, whereas C4H, C3H, and F5H are cytochrome P450 enzymes (white asterisks) that depend on NADPH:cytochrome P450 oxidoreductase (ATR) for reduction in the synthesis of lignin and flavonoids. (C) Several enzymes of the glucosinolate pathway (CYP79B2/3, CYP71B6) lead from plastid-exported tryptophan (Trp) to defense compounds, or in roots via the iPRxP pathway to active cytokinins (trans-Zeatin) via IPT4 (palmitoylation weakly predicted) and CYP735A that indirectly depends on NADPH (via ATR). DMAPP, dimethylallyl-diphosphate; E4P, erythrose-4-phosphate; suc, sucrose; CA, cinnamic acid; TAG, triacylglycerol; tZRxP, trans-Zeatin-ribose phosphates.
Paper: Alternative splicing of Arabidopsis G6PD5 recruits NADPH-producing OPPP reactions to the endoplasmic reticulum. Loreen Linnenbrügger, et al. Front Plant Sci. 2022;13:909624. PMC9478949, F10
Pathway figure: Alternative splicing of Arabidopsis G6PD5 recruits NADPH-producing OPPP reactions to the endoplasmic reticulum
